Pathway figure: Suggested mechanism for HZL-induced cell cycle arrest and apoptosis in SW620 cells
Paper: Inhibitory effect of hyperoside isolated from Zanthoxylum bungeanum leaves on SW620 human colorectal cancer cells via induction of the p53 signaling pathway and apoptosis. Yali Zhang, et al. Mol Med Rep. 2017 Aug;16(2):1125-1132. PMC5562015, F5
Candidate Homo sapiens genes, from OCR of the figure and alias matching: CAT, CRAT, GLYAT, TP53, TP63, TP73, BAX, CDKN1A, TCEAL1, NSG1, H3P16, APAF1

Caption: Suggested mechanism for HZL-induced cell cycle arrest and apoptosis in SW620 cells. Bax, Bcl-2-associated X protein; Apaf-1, apoptotic protease activating factor 1; CAT, catalase; ROS, reactive oxygen species; GSH, glutathione peroxidase.
